Hadha, hydroxyacyl-Coenzyme A dehydrogenase/3-ketoacyl-Coenzyme A thiolase/enoyl-Coenzyme A hydratase (trifunctional protein), alpha subunit (Mus musculus)

Lipid-related gene in the LIPID MAPS Proteome Database (LMP006589). Gene ID 97212. UniProt Q8BMS1.

Synonyms: C77020; Mtpa
Alternate names: trifunctional enzyme subunit alpha, mitochondrial; TP-alpha
Map Location: 5 B1 5
EC Number: 4.2.1.17
Catalytic Activity: (3S)-3-hydroxyacyl-CoA = trans-2(or 3)-enoyl- CoA + H(2)O.
Catalytic Activity: A long-chain (S)-3-hydroxyacyl-CoA + NAD(+) = a long-chain 3-oxoacyl-CoA + NADH.
Function: Bifunctional subunit.
Pathway: Lipid metabolism; fatty acid beta-oxidation.
Ptm: Acetylation of Lys-569 and Lys-728 is observed in liver mitochondria from fasted mice but not from fed mice. {ECO:0000269 PubMed:16916647, ECO:0000269 PubMed:23576753, ECO:0000269 PubMed:23806337}.
Similarity: In the central section; belongs to the 3-hydroxyacyl- CoA dehydrogenase family. {ECO:0000305}.
Similarity: In the N-terminal section; belongs to the enoyl-CoA hydratase/isomerase family. {ECO:0000305}.
Subcellular Location: Mitochondrion matrix {ECO:0000250}.
Subunit: Octamer of 4 alpha (HADHA) and 4 beta (HADHB) subunits. {ECO:0000250}.
KEGG pathways: Carbon metabolism
GO function: acetyl-CoA C-acyltransferase activity (IEA); enoyl-CoA hydratase activity (TAS); fatty-acyl-CoA binding (IEA); long-chain-3-hydroxyacyl-CoA dehydrogenase activity (IDA); long-chain-enoyl-CoA hydratase activity (IEA); NAD binding (IEA)
GO process: fatty acid beta-oxidation (IMP); response to drug (IEA); response to insulin (IMP)
GO component: mitochondrial fatty acid beta-oxidation multienzyme complex (IEA); mitochondrial inner membrane (IDA); mitochondrial nucleoid (IEA); mitochondrion (IDA)
Domains: 3-hydroxyacyl-CoA dehydrogenase, C-terminal; 3-hydroxyacyl-CoA dehydrogenase, NAD binding; 3-hydroxyacyl-CoA dehydrogenase, conserved site; 6-phosphogluconate dehydrogenase, C-terminal-like; ClpP/crotonase-like domain; Crotonase_core_superfam; Dehydrogenase, multihelical; Enoyl-CoA hydratase/isomerase, conserved site; Fatty acid oxidation complex, alpha subunit, mitochondrial; NAD(P)-binding domain